Relations of Homo sapiens THBS1 in Comparative Toxicogenomics Database, through Pathway Commons
Gene-to-gene relations here were derived automatically, often by joining two papers through a shared chemical. They need not mean that one gene acts on the other.

THBS1 changes the state of PARP1 [PMID 16962673]; PTK2 [PMID 16962673].
THBS1 controls expression of CD47 [PMID 30419666]; FN1 [PMID 30419666].
THBS1 has its expression controlled by AGT; ARHGAP35 [PMID 23178654]; ARHGEF17; CD274 [PMID 29960019]; CDH1 [PMID 25756282]; DLC1 [PMID 21455586]; DRD2 [PMID 27717053]; EGF [PMID 24758408]; EGR1 [PMID 16227405, 18757417]; NOG [PMID 27188386]; PPARA [PMID 19710929]; PRKG1 [PMID 23195829]; RHOA [PMID 18261746]; TGFB1 [PMID 30165855]; TLR4 [PMID 22226621]; TNF.
THBS1 has its state changed by ABCB1 [PMID 15861398, 16962673]; ABCG2 [PMID 16962673, 19232821]; AKR1B1 [PMID 16962673, 37257577]; CYP2A6 [PMID 11376561, 18212800, 18757417]; FLOT1 [PMID 22669515, 25895662]; FLOT2 [PMID 22669515, 25895662]; IFNA1 [PMID 16568373, 18757417]; IFNA13 [PMID 16568373, 18757417]; IFNG [PMID 16568373, 18757417]; SLC22A4 [PMID 16962673, 37453608]; SLC22A5 [PMID 16962673, 37453608]; SLC29A4 [PMID 16962673, 37453608]; SLC9A1 [PMID 16962673]; TNFSF10 [PMID 11750847, 18757417].
THBS1 is affected by 1,1,1-Trichloro-2-(o-chlorophenyl)-2-(p-chlorophenyl)ethane [PMID 19371625]; 17alpha-ethynylestradiol [PMID 18936297]; 17beta-estradiol [PMID 16474171, 19167446, 19619570, 20660070, 24758408, 25210133 and 5 more]; 17beta-hydroxy-5alpha-androstan-3-one [PMID 17023530, 29581250]; 2,3,7,8-tetrachlorodibenzodioxine [PMID 14728982, 15034205, 18495758, 19619570, 19770486, 20106945 and 6 more]; 2-trans,6-trans,10-trans-geranylgeranyl diphosphate [PMID 16470222, 17075836, 18625914]; 3-Nitrobenzanthrone [PMID 34036453]; 4,4'-sulfonyldiphenol [PMID 34186270, 34831106, 37611474]; 5-aza-2'-deoxycytidine [PMID 21095227]; 5-fluorouracil [PMID 15205334, 18757417]; 6alpha-methylprednisolone [PMID 19192274]; 8-(4-chlorophenylthio)-cGMP [PMID 23195829]; 9-cis-retinoic acid [PMID 15982314]; ADP [PMID 17303692]; Bisphenol B [PMID 34186270]; Copper [PMID 20971185, 30911355]; Delta(9)-tetrahydrocannabinol [PMID 16616335, 29691375, 32103029]; Enterolactone [PMID 19167446]; Glucose [PMID 31655124]; Glyphosate [PMID 31295307]; KT 5823 [PMID 23195829]; Licochalcone B [PMID 33647349]; NORCANTHARIDIN [PMID 16681930]; PP2 [PMID 23178654]; Phosphorus [PMID 17715259].
THBS1 is affected by Resveratrol [PMID 24965170]; SB 203580 [PMID 18757417]; Silver [PMID 26551752, 27131904, 28959546]; T-2 toxin [PMID 31299295, 31863870, 34581912]; Tiron [PMID 21439370]; U0126 [PMID 18261746]; acetylsalicylic acid [PMID 15928584, 17303692]; aflatoxin B1 [PMID 20106945, 27153756]; all-trans-4-oxoretinoic acid [PMID 15982314]; all-trans-retinoic acid [PMID 15982314, 33167477]; aripiprazole [PMID 31476115]; aristolochic acid A [PMID 33212167]; arsenite(3-) [PMID 31646340]; atorvastatin [PMID 16410222, 16470222]; benzo[a]pyrene [PMID 26238291, 27901495, 32234424]; benzo[a]pyrene diol epoxide I [PMID 19150397, 20018196]; bis(2-ethylhexyl) phthalate [PMID 31163220]; bisphenol A [PMID 16474171, 19371625, 22258036, 25181051, 25594700, 29718440 and 6 more]; bisphenol F [PMID 30951980, 34186270, 34831106]; boron nitride [PMID 30644070]; busulfan [PMID 22286157]; butyric acid [PMID 34581912]; cadmium atom [PMID 15010501, 21694771, 31646340]; cadmium dichloride [PMID 12160620]; camptothecin [PMID 16962673].
THBS1 is affected by carbamazepine [PMID 25979313]; chelator [PMID 30911355]; chloropicrin [PMID 26352163, 28476498]; cisplatin [PMID 19561079, 21151649, 21674241, 27392435]; clopidogrel [PMID 9447704, 11875746]; cobalt dichloride [PMID 19320972]; copper(II) sulfate [PMID 19549813]; coumestrol [PMID 19167446]; crocidolite asbestos [PMID 17322126, 29553831]; cyclosporin A [PMID 19159671, 19770486, 25562108, 27989131]; cytarabine [PMID 21198554]; dexamethasone [PMID 19853017]; dicrotophos [PMID 28302478]; diethylstilbestrol [PMID 19371625]; dimethylarsinous acid [PMID 16507463]; dioxygen [PMID 21439370]; dopamine [PMID 27717053]; dorsomorphin [PMID 27188386]; doxorubicin [PMID 15033991, 15205334, 16962673, 29803840, 30031762, 36227756]; equol [PMID 16865672]; farnesol [PMID 24587105]; farnesyl pyrophosphate [PMID 18625914]; folic acid [PMID 23178654]; fulvestrant [PMID 31646340, 34831106]; geldanamycin [PMID 26705709].
THBS1 is affected by genistein [PMID 16474171, 19371625]; geranylgeraniol [PMID 24587105]; hydrogen peroxide [PMID 26846883, 32949572, 34581912]; ibuprofen [PMID 18261746]; indometacin [PMID 16227405, 16984733, 18261746]; isotretinoin [PMID 15982314, 18769122]; ivermectin [PMID 32959892]; leflunomide [PMID 28988120]; lipopolysaccharide [PMID 18625914, 22226621]; lysophosphatidic acid [PMID 15081308, 24587105]; magnesium atom [PMID 10397942]; medroxyprogesterone acetate [PMID 18497975]; mercury dibromide [PMID 26272509, 27188386]; methotrexate [PMID 17400583, 19192274, 21678067]; methylarsonous acid [PMID 23487506]; methylmercury chloride [PMID 23179753, 26272509, 27188386, 28001369]; mevalonic acid [PMID 16470222, 17075836, 17322126]; mifepristone [PMID 17584828]; nickel atom [PMID 23195993, 24768652, 25583101]; ozone [PMID 12763052, 19555225, 31476115]; p-chloromercuribenzoic acid [PMID 26272509, 27188386]; paracetamol [PMID 17585979, 21420995, 29067470, 33387578]; paraquat [PMID 30419666, 32680482]; paricalcitol [PMID 17715259]; perfluorononanoic acid [PMID 32588087].
THBS1 is affected by pesticide [PMID 29459480]; phenylmercury acetate [PMID 26272509, 27188386]; pirinixic acid [PMID 19710929]; polychlorobiphenyl [PMID 16474171]; prednisolone [PMID 19192274]; progesterone [PMID 18037150, 18070364, 20660070, 21795739, 23018184]; protein kinase inhibitor [PMID 28003376]; pyrrolizidine alkaloid; quercetin [PMID 19729006, 21632981, 26676551]; quinpirole [PMID 27717053]; raloxifene hydrochloride [PMID 17010073]; senecionine [PMID 35357534]; silicon dioxide [PMID 23221170, 25895662, 28425640]; silver molecular entity [PMID 29703973]; simvastatin [PMID 17075836, 17428261, 18625914]; sodium aurothiomalate [PMID 19192274]; succimer [PMID 26378955]; sulindac sulfide [PMID 16227405, 18261746]; tamoxifen [PMID 14699072, 19155303, 25123088]; temozolomide [PMID 31758290]; tert-butyl hydroperoxide [PMID 29432895]; ticlopidine [PMID 14687031]; trichostatin A [PMID 24935251, 26272509, 26705709, 27188386]; tungsten molecular entity [PMID 28666766]; ursodeoxycholic acid [PMID 21455586].
THBS1 is affected by valproic acid [PMID 23179753, 24935251, 25979313, 26272509, 26705709, 27188386 and 2 more]; vorinostat [PMID 27188386]; zearalenone [PMID 19371625, 25455459, 28965971]; zoledronic acid [PMID 24714768].
THBS1 is in a complex with EGR1.